Reaction: arsenate [side 1] + 3 H(+) [side 2] + 2 Cytochromes-C-Reduced [side 2] = 2 an oxidized c-type cytochrome [side 2] + arsenite [side 1] + H2O [side 1]
Mass and charge balanced. Transport between compartments.
Compounds:
- arsenate (MNXM1137656; chebi:48597), HAsO4, charge -2, SMILES [H]O[As](=O)([O-])[O-]
- H(+) (MNXM1; mnx:PROTON), H, charge 1, SMILES [H+]
- Cytochromes-C-Reduced (MNXM537; seedM:cpd26785), C34H32FeN4O4S2*2, charge -2, SMILES [*]SC(C)C1=C(C)C2=CC3=C(C(C)S[*])C(C)=C4C=C5C(C)=C(CCC(=O)[O-])C6=[N+]5[Fe-2]5(N2C1=CC1=C(C)C(CCC(=O)[O-])=C([CH+]6)N15)N43
- an oxidized c-type cytochrome (MNXM230; metacycM:Cytochromes-C-Oxidized), C34H32FeN4O4S2*2, charge -1, SMILES [*]SC(C)C1=C(C)C2=CC3=C(C(C)S[*])C(C)=C4C=C5C(C)=C(CCC(=O)[O-])C6=[N+]5[Fe-]5(N7C(=CC1=[N+]25)C(C)=C(CCC(=O)[O-])C7=C6)N43
- arsenite (MNXM739272; chebi:29242), H2AsO3, charge -1, SMILES [H]O[As]([O-])O[H]
- H2O (WATER; mnx:WATER), H2O, charge 0, SMILES [H]O[H]

The same reaction in each source database:
- ModelSEED: 3 H+ [inside] + Arsenate [inside] + 2 Cytochromes-C-Reduced [outside] = H2O [inside] + Arsenite [inside] + 2 Cytochromes-C-Oxidized [outside]

Names: arsenate reductase (cytochrome c)
EC numbers: 1.20.2.1 (arsenate reductase (cytochrome c))
Source identifiers: ModelSEED rxn40617
MetaNetX MNXR183574
